Decreased, mucosal blood flow
Key event 1404, AOP-Wiki

Level of organisation: Tissue
Upstream events: Reduced, PTGS1 function
Downstream events: Reduced, mucosal defense

Part of:
- NSAID induced PTGS1 inactivation to gastric ulcer (AOP 227, as key event)